# Cxcr4
Organism: Mus musculus
Protein name: C-X-C chemokine receptor type 4

Ligands in cell-cell communication lists:
- Cxcl12 (Stromal cell-derived factor 1): listed by Baccin 2020, Cain 2020, CellChatDB v2, CellTalkDB, ConnectomeDB2025, Ding 2016, LIANA mouse consensus, NicheNet v1, Skelly 2018, Yuzwa 2016; CXCL signalling; secreted signaling; KEGG: mmu04060; Chemokine; secreted ligand; curators' verdict: correct; PMID 19380869, 10699158, 24218476, 10233851, 12714578, 22370717, 23469143, 8752280, 8752281, 9551924, 9712844
- Cel (Bile salt-activated lipase): listed by Baccin 2020, Cain 2020, CellTalkDB, ConnectomeDB2025, LIANA mouse consensus, Skelly 2018; secreted ligand; curators' verdict: not expressed; PMID 18037996
- Cxcl14 (C-X-C motif chemokine 14): listed by CellTalkDB, ConnectomeDB2025, LIANA mouse consensus, NicheNet v1; inferred from the human pair; predicted; PMID 28277316, 23669361, 28360196
- Tgfb1 (Transforming growth factor beta-1 proprotein): listed by Baccin 2020, Cain 2020, LIANA mouse consensus, Skelly 2018; Cytokine; secreted ligand; curators' verdict: correct; PMID 27314628
- Cxcl10 (C-X-C motif chemokine 10): listed by CellTalkDB, NicheNet v1; predicted; PMID 11714827
- Hmgb1 (High mobility group protein B1): listed by CellTalkDB, ConnectomeDB2025; inferred from the human pair; PMID 23207101, 22370717
- Mif (Macrophage migration inhibitory factor): listed by CellTalkDB, ConnectomeDB2025; inferred from the human pair; PMID 24760155, 17435771
- Tff2 (Trefoil factor 2): listed by ConnectomeDB2025, LIANA mouse consensus; PMID 19064997, 23183167
- Tff3 (Trefoil factor 3): listed by ConnectomeDB2025, LIANA mouse consensus; inferred from the human pair; PMID 26780310
- Agt (Angiotensinogen): listed by NicheNet v1; predicted
- Anxa1 (Annexin A1): listed by NicheNet v1; predicted
- Apln (Apelin): listed by NicheNet v1; predicted
- App (Amyloid-beta precursor protein): listed by NicheNet v1; predicted
- C3 (Complement C3): listed by NicheNet v1; predicted
- Ccl19 (C-C motif chemokine 19): listed by NicheNet v1; predicted
- Ccl20 (C-C motif chemokine 20): listed by NicheNet v1; predicted
- Ccl21a (C-C motif chemokine 21a): listed by NicheNet v1; predicted
- Ccl25 (C-C motif chemokine 25): listed by NicheNet v1; predicted
- Ccl28 (C-C motif chemokine 28): listed by NicheNet v1; predicted
- Ccl5 (C-C motif chemokine 5): listed by NicheNet v1; predicted
- Cort (Cortistatin): listed by NicheNet v1; predicted
- Ctsg (Cathepsin G): listed by NicheNet v1; predicted
- Cxcl1 (Growth-regulated alpha protein): listed by NicheNet v1; predicted
- Cxcl11 (C-X-C motif chemokine 11): listed by NicheNet v1; predicted
- Cxcl13 (C-X-C motif chemokine 13): listed by NicheNet v1; predicted
- Cxcl16 (C-X-C motif chemokine 16): listed by NicheNet v1; predicted
- Cxcl17 (C-X-C motif chemokine 17): listed by ConnectomeDB2025; inferred from the human pair; PMID 38502733
- Cxcl2 (C-X-C motif chemokine 2): listed by NicheNet v1; predicted
- Cxcl5 (C-X-C motif chemokine 5): listed by NicheNet v1; predicted
- Cxcl9 (C-X-C motif chemokine 9): listed by NicheNet v1; predicted
- Dcpp3: listed by Baccin 2020; other ligand; curators' verdict: not expressed
- Dsg2 (Desmoglein-2): listed by NicheNet v1; predicted
- Gal (Galanin peptides): listed by NicheNet v1; predicted
- Gm13306: listed by NicheNet v1; predicted
- Gpr15lg (Protein GPR15LG): listed by ConnectomeDB2025; inferred from the human pair; PMID 40394646
- Hc: listed by NicheNet v1; predicted
- Hebp1 (Heme-binding protein 1): listed by NicheNet v1; predicted
- Insl5 (Insulin-like peptide INSL5): listed by NicheNet v1; predicted
- Itga4 (Integrin alpha-4): listed by NicheNet v1; predicted
- Kng1 (Kininogen-1): listed by NicheNet v1; predicted
- Nms (Neuromedin-S): listed by NicheNet v1; predicted
- Nmu (Neuromedin-U): listed by NicheNet v1; predicted
- Npb (Neuropeptide B): listed by NicheNet v1; predicted
- Npw: listed by NicheNet v1; predicted
- Npy (Pro-neuropeptide Y): listed by NicheNet v1; predicted
- Pcdh7: listed by NicheNet v1; predicted
- Pdyn (Proenkephalin-B): listed by NicheNet v1; predicted
- Pecam1 (Platelet endothelial cell adhesion molecule): listed by NicheNet v1; predicted
- Penk (Proenkephalin-A): listed by NicheNet v1; predicted
- Pf4 (Platelet factor 4): listed by NicheNet v1; predicted
- Pmch (Pro-MCH): listed by NicheNet v1; predicted
- Pnoc (Prepronociceptin): listed by NicheNet v1; predicted
- Pomc (Pro-opiomelanocortin): listed by NicheNet v1; predicted
- Ppbp: listed by NicheNet v1; predicted
- Ppy (Pancreatic polypeptide prohormone): listed by NicheNet v1; predicted
- Ptprc (Receptor-type tyrosine-protein phosphatase C): listed by NicheNet v1; predicted
- Pyy (Peptide YY): listed by NicheNet v1; predicted
- Rln3 (Relaxin-3): listed by NicheNet v1; predicted
- Saa1 (Serum amyloid A-1 protein): listed by NicheNet v1; predicted
- Sbpl: listed by ConnectomeDB2025; inferred from the human pair; PMID 20802527
- Sst (Somatostatin): listed by NicheNet v1; predicted
- Zg16 (Zymogen granule membrane protein 16): listed by Cain 2020